GLIS3 (GLIS family zinc finger 3)
Homo sapiens, TRRUST v2

Content: regulatory links found by sentence-based text mining and checked by hand

Targets, direction not stated (1):
- INS (insulin): PMID 23856252
